Lipid X (cpd02930) in ModelSEED biochemistry

formula C34H64NO12P, charge -2, mass 710.0; SMILES CCCCCCCCCCC[C@@H](O)CC(=O)N[C@H]1[C@@H](OP(=O)([O-])[O-])O[C@H](CO)[C@@H](O)[C@@H]1OC(=O)C[C@H](O)CCCCCCCCCCC; InChIKey HEHQDWUWJVPREQ-XQJZMFRCSA-L

Synonyms: 2,3-Bis(3-hydroxytetradecanoyl)-alpha-D-glucosaminyl 1-phosphate; 2,3-Bis(beta-hydoroxymyristoyl)-beta-D-glucosaminyl 1-phosphate; 2,3-Bis[(3R)-3-hydroxymyristoyl]-alpha-D-glucosaminyl 1-phosphate; 2,3-Diacylglucosamine 1-phosphate; 2,3-bis(3-hydroxymyristoyl)-alpha-D-glucosaminyl 1-phosphate; 2,3-bis(3-hydroxytetradecanoyl)-alpha-D-glucosaminyl 1-phosphate; 2,3-bis(beta-hydroxymyristoyl)-alpha-D-glucosaminyl 1-phosphate; 2,3-bis[(3R)-3-hydroxymyristoyl]-alpha-D-glucosaminyl 1-phosphate

KEGG C04824; MetaCyc BISOHMYR-GLUCOSAMINYL-1P; ChEBI 57957; BiGG lipidX, lipidX_HP

Formed in:
- H2O + UDP-2,3-bis(3-hydroxytetradecanoyl)glucosamine => 2 H+ + UMP + Lipid X (rxn03130, EC 3.6.1.54)
- UDP-2,3-bis(3-hydroxytetradecanoyl)glucosamine => UMP + Lipid X (rxn30726)
Consumed in:
- UDP-2,3-bis(3-hydroxytetradecanoyl)glucosamine + Lipid X <=> UDP + H+ + Lipid A disaccharide (rxn03159, EC 2.4.1.182)